dihydrosanguinarine:NAD+ oxidoreductase
KEGG reaction R10798

Equation:
Dihydrosanguinarine + NAD+ <=> Sanguinarine + NADH + H+

Compounds:
- NAD+ (C00003, C21H28N7O14P2)
- NADH (C00004, C21H29N7O14P2)
- H+ (C00080, H)
- Dihydrosanguinarine (C05191, C20H15NO4)
- Sanguinarine (C06162, C20H14NO4)

Substrate-product pairs:
- NAD+ / NADH (RC00001)
- Dihydrosanguinarine / Sanguinarine (RC01204)

Enzymes:
- sanguinarine reductase (EC 1.3.1.107)

Cross-references:
- RHEA: 41663
